Curated chemical-gene interactions, Comparative Toxicogenomics Database
Organism: Bos taurus

Interactions in context:
- the compound inhibits the reaction [Oxygen deficiency results in increased expression of MYL9 protein modified form] (PMID 17419808)
- the compound inhibits the reaction [Glucose results in increased expression of NCF1 protein] (PMID 22284404)
- the compound inhibits the reaction [Nitroglycerin results in increased expression of NOS3 mRNA] (PMID 17449545)
- the compound inhibits the reaction [Nitroglycerin results in increased expression of NOS3 protein] (PMID 17449545)

Effects on cell and tissue processes:
- the compound inhibits the reaction [Methylmercury Compounds results in increased reactive oxygen species biosynthetic process], in Aorta, Endothelial Cells (PMID 27989546)
- the compound inhibits the reaction [Methylmercury Compounds affects regulation of mitochondrial membrane potential], in Aorta, Endothelial Cells (PMID 27989546)
- the compound inhibits the reaction [Methylmercury Compounds results in increased superoxide anion generation], in Aorta, Endothelial Cells (PMID 27989546)

Compound: acetovanillone (MeSH C056165)
